A lipid-related gene of Saccharomyces cerevisiae S288c (LIPID MAPS Proteome Database).

EC Number: 1.3.1.34
Catalytic Activity: Trans-2,3-didehydroacyl-CoA + NADP(+) = trans,trans-2,3,4,5-tetradehydroacyl-CoA + NADPH
Catalytic Activity: Trans-2,3-didehydroacyl-CoA + NADP(+) = trans,trans-2,3,4,5-tetradehydroacyl-CoA + NADPH. {ECO:0000269 PubMed:9268358}.
Function: Auxiliary enzyme of beta-oxidation. Participates in the degradation of unsaturated fatty enoyl-CoA esters having double bonds in both even- and odd-numbered positions in peroxisome. Catalyzes the NADP-dependent reduction of 2,4-dienoyl-CoA to yield trans-3-enoyl-CoA. Dispensable for growth and sporulation on solid acetate and oleate media, but is essential for these processes to occur on petroselineate.
Induction: By oleate. Transcription is regulated by the transcription factors PIP2, OAF1 and ADR1. Weakly induced during sporulation in diploid cells. {ECO:0000269 PubMed:11170837, ECO:0000269 PubMed:9268358, ECO:0000269 PubMed:9427398}.
Similarity: Belongs to the short-chain dehydrogenases/reductases (SDR) family
Similarity: Belongs to the short-chain dehydrogenases/reductases (SDR) family. {ECO:0000305}.
Subcellular Location: Peroxisome .
Subcellular Location: Peroxisome {ECO:0000269 PubMed:9268358}.
Subunit: Homodimer
Subunit: Homodimer. {ECO:0000269 PubMed:9268358}.
KEGG pathways: Peroxisome
BioCyc pathways: 10-cis-heptadecenoyl-CoA degradation; 10-cis-heptadecenoyl-CoA degradation (yeast); 10-trans-heptadecenoyl-CoA degradation (reductase-dependent); 10-trans-heptadecenoyl-CoA degradation (reductase-dependent, yeast); fatty acid beta-oxidation V (unsaturated, odd number, di-isomerase-dependent); oleate beta-oxidation (reductase-dependent); oleate beta-oxidation (reductase-dependent, yeast)
GO function: 2,4-dienoyl-CoA reductase (NADPH) activity (IDA)
GO process: ascospore formation (IMP); fatty acid catabolic process (IDA)
GO component: peroxisomal matrix (IDA)
Domains: Glucose/ribitol dehydrogenase; NAD(P)-binding domain

Name of this entry: SPS19, Sps19p (Saccharomyces cerevisiae S288c).